SHF (Homo sapiens): relations recorded in Comparative Toxicogenomics Database
Pathway Commons computed the links between genes from records about chemicals. Many just mean that two genes share a chemical or a treatment in the cited papers.

SHF has its expression controlled by PICART1 [PMID 33656867].
SHF is affected by 17beta-estradiol [PMID 31614463]; 2,3,7,8-tetrachlorodibenzodioxine [PMID 27913140]; BKM120 [PMID 36139627]; CGP 52608 [PMID 28238834]; acrylamide [PMID 32763439]; aflatoxin B1 [PMID 27153756]; benzo[a]pyrene [PMID 27901495]; doxorubicin [PMID 29803840]; leflunomide [PMID 28988120]; lithium chloride [PMID 23527032]; ozone [PMID 35430440]; silicon dioxide [PMID 25895662]; sotorasib [PMID 36139627]; trametinib [PMID 36139627]; valproic acid [PMID 29154799].
SHF is in a complex with RORA.